A compound

## Properties
* Formula: C21H44O3
* Exact mass: 344.329
* Mol weight: 344.5723

## Classification
* Lipids > GL  Glycerolipids > GL01 Monoradylglycerols > GL0102 Monoalkylglycerols

This compound is 1-O-Octadecyl-sn-glycerol.
KEGG compound C13858
Also called: 1-O-Octadecylglycerol; Batyl alcohol; Glycerol octadecyl ether

## Cross-references
* CAS: 544-62-7
* PubChem: 854103
* ChEBI: 34117 74001
* LIPIDMAPS: LMGL01020033
* KNApSAcK: C00031623
* 3DMET: B05654
* NIKKAJI: J6.419J
